Organism: Mus musculus
Source: CORUM
Cell line: testis
Purification: coimmunoprecipitation; two hybrid
Reference: PMID 27612028

Subunits (2):
- 1700013H16: MCG8351
- Trim27 (tripartite motif-containing 27): Zinc finger protein RFP 

Complex: Trim27-Slx2 complex
Functions: spermatid development; regulation of meiosis I
